YAP1 regulon (part 7 of 10)
Saccharomyces cerevisiae S288c, YEASTRACT+

Systematic name: YML007W
Product: DNA-binding transcription factor YAP1
Targets: 6380 genes: 751 with DNA binding evidence, 6356 with expression evidence, 727 with both
Sign: positive means that the factor raises the gene's expression

PEX39, YJR015W, ESS1, YJR018W, REC107, RBH2, GEA1, URB2, VPS55, ANB1, CYC1, BFA1, KCH1, HIT1, YJR056C, CBF1, MNN14, NTA1, RPA12, YAE1, RFC2, HAM1, LIA1, HOC1, YJR079W,
ACF4, GRR1, JSN1, BUD4, FIP1, IME1, RPL43B, JJJ3, YUH1, ADO1, ABM1, PXP2, NNF1, RSM7, YJR115W, STE24, ATP2, RPS5, VPS70, EFM3, MNS1, NMD5, TIM8, MET5, IML1,
HIR3, IPA1, RPS4A, HMS2, DAN1, YKL222C, FRE2, URA1, LOS1, EAP1, MNN4, PEX1, DPH2, CNB1, ASH1, LOT5, FAS1, PRS1, RPL17A, COY1, YKL177W, LST4, TPO5, EBP2, YKL169C,
TPK3, YKL165C-A, MCD4, PIR1, PIR3, KDX1, ELF1, APE2, YKL153W, MCR1, DBR1, SDH1, RPC25, LTV1, TGL1, CTK1, RMA1, PGM1, RRN3, SRP21, DGR2, OAC1, YKL118W, PRR1, YKL115C,
APN1, ABF1, KTI12, HAP4, YKL107W, YKL106C-A, AAT1, GFA1, UTP11, CWP1, YJU2, CUE2, CAB3, MDH1, HOT13, RRP14, TEF4, VMA5, DHR2, STB6, YKL069W, NUP100, YKL066W, MNR2, YKL063C,
MSN4, NUP120, TMA19, MDM35, YKL053W, CSE4, ANR2, PHD1, SPC42, NFU1, TTI1, IXR1, YKL030W, MAE1, TCD2, PAN3, CDC16, SPT23, RAM2, SWD2, MRT4, CAP1, SFT1, RPL14A, AUR1,
YKR005C, MRPL13, TOF2, PRY2, YKR015C, HEL1, NTR2, DBP7, RPC37, BCH2, SAP190, YKR032W, SPC34, YKR041W, SHB17, UIP5, YKR047W, NAP1, FMP46, DYN1, TRM2, RPS21A, LAS1, PAM17, BET3,
YKR070W, DRE2, YKR073C, AIM29, YKR075C, MSA2, VPS501, TRZ1, RPF2, NUP133, OMA1, PXL1, SRL3, SRP40, RPL40B, BAS1, SKG1, FLO10, VBA5, MMP1, JLP1, YLL054C, YLL053C, AQY2, YBT1,
RPL8B, VPS13, ENT4, GRC3, RIX7, IRC19, YLL032C, FRA1, ISA1, PAU17, HIF1, SPA2, DPS1, SOF1, COX17, DRS1, MMM1, ORC3, RTT109, NOC3, CMS1, NSE1, PAM18, RLP24, TEN1,
YLR012C, PML1, MEU1, PSR2, IRC25, IZH3, SED5, AAT2, ADE16, RPL15A, YLR031W, RAD5, RSC58, MLH2, YLR036C, COX12, TRX1, STU2, YLR046C, RPS0B, MLO50, FCF2, NRS1, OSW2, ERG3,
SHM2, REX2, FRS1, RPL22A, BUD28, BMT6, SND2, FYV7, MEF1, RGR1, LAM6, RFU1, BUD20, RPL10, BOS1, SIC1, EMP46, SRL2, EMP70, SMC4, CSF1, GAA1, GEP5, GIS3, IOC2,
CHA4, MIM2, REA1, REX3, YLR111W, HOG1, YPS3, YLR122C, YLR123C, YLR124W, YLR126C, DIP2, ZRT2, ACE2, USB1, NHA1, YLR140W, RRN5, DPH6, ACF2, RMP1, SPE4, SMD3, STM1, ACS2,
RNH203, YLR169W, DPH5, TAG1, CBF5, YLR179C, SAM1, SWI6, TOS4, EMG1, MDL1, MMR1, NCW2, PWP1, NOP56, YLR198C, PBA1, YKE2, YLR202C, HRD3, TUB4, CDC123, COA4, CCC1, RSA3,
UTP13, IFH1, ECM22, CDC42, YLR230W, BNA5, YLR232W, YLR235C, THI7, VPS34, MAP1, YEF3, CQD2, HAP1, GSY2, VPS63, TMA7, RPS28B, PDR8, BOP2, SEC22, YLR269C, YCS4, YSH1, YLR278C,
NNT1, CTS1, YLR287C, GCD7, GSP1, HRI1, YLR302C, ACO1, STT4, CDA2, CDC25, CDC3, TAD3, YLR317W, BUD6, MMS22, SFH1, CWC24, RPL38, NMA1, CHS5, MID2, RPS25B, NUP2, SGD1,
YLR339C, RPP0, SPO77, FKS1, CIS1, KAP95, DIC1, BUD8, TAL1, ILV5, RSC2, YLR358C, ADE13, STE11, YLR363W-A, GRX8, YLR365W, YLR366W, ROM2, ELO3, VID22, SEC61, IKI3, SWC7, VAC14,
RPS29A, CST9, AFG2, SKI2, BDF1, YLR400W, DUS3, YLR402W, DUS4, RPL31B, GAG1, UTP21, VIP1, BER1, INA1, PUN1, VPS36, YLR419W, URA4, DCK1, SPP382, TDA5, CRN1, SEN1, IMD3,
CNA1, TSR2, ECM30, LSM3, SEC39, SIR3, ECM7, GMC2, FPR4, RIF2, PDP3, YLR464W, YRF1-5, ERG13, TUB3, YML122C, GTR1, DAT1, ZDS2, YML108W, URA5, NUP188, YML101C-A, ARG81, YML096W,
YML094C-A, UTP14, PRE8, YML089C, YML084W, YML083C, TDA9, DUS1, BET5, WAR1, HMG1, FPR3, RPL6A, TCB3, SMA2, ORC1, TEM1, OGG1, YML053C, RSE1, RRN11, CAT2, VPS71, LFT1, CGI121,
AMD1, SRC1, YOX1, RPS17A, APT1, CVM2, YML018C, PSP2, TAF11, YML012C-A, RAD33, SPT5, YML009W-B, YML009C-A, GIS4, AIM34, TAF4, PLB2, ADI1, ANY1, HXT2, CLU1, BUD22, ERG5, STB4,
MAC1, YMR027W, TAP42, FAR8, HOF1, MIH1, ARG80, ERB1, FAR3, STV1, AAC1, YMR057C, RIM9, NAT4, MOT3, IRC21, RCO1, SEC14, NAM7, ISF1, YMR082C, ADH3, VBA1, NPL6, UTP15,
CTF13, ATP25, YMR099C, SRT1, SPG4, MYO5, YMR114C, ASC1, SPC24, ADE17, PKR1, EPO1, STO1, DLT1, SAS2, ECM16, POM152, RRB1, YMR135W-A, SIP5, RPL13B, FDO1, TIF34, LDO45, NUP53,
RIM13, MRPS8, CVM1, HLJ1, MME1, SIP18, HSC82, YMR187C, GCV2, SGS1, SPG5, GYL1, YMR194C-A, CLN1, RAD14, ERG2, TOM40, INP1, PFK2, HFA1, YMR209C, EFR3, GAS3, SKY1, GUA1,
TRS130, FMP42, UBP8, MTF1, RPS10B, PEP5, YHM2, RPL20A, FAA4, RKR1, YMR253C, COX7, PRP24, ZDS1, GPI12, MRPL33, ABZ2, HAS1, GOT1, YMR294W-A, GSR1, LCB1, PRC1, LIP1, DYN3,
ADE4, YME2, YMR304C-A, SCW10, NIP1, ELP6, YMR316C-A, ERR3, YNL337W, SNO2, SNZ2, PEX6, MDJ2, EGT2, PFA3, KRE1, PHA2, EMW1, ZIM17, KRI1, YNL303W, RPS19B, TOS6, TRF5, MON2,
MRX6, RIM21, PUS4, RFC3, PCL1, SEC21, MRPL10, POP3, ERG24, CAF120, BOR1, TOF1, SEC2, BNI1, BSC4, PIK1, POL2, ORC5, LTO1, FOL1, RPA49, CRS1, VPS75, CWC25, SUI1,
NAR1, YTP1, YNL235C, BNI4, CSL4, URE2, YNL228W, JJJ1, SSU72, POP1, MGS1, PPN2, RAP1, MER1, SSB2, RIO2, RTT106, SPS18, YNL203C, PSY2, GCR2, YNL198C, SLZ1, YNL193W, CHS1,
DUG3, YNL190W, SRP1, KAR1, UBP10, MRPL19, YNL184C, IPI3, RHO5, RPS3, NOP13, APC1, PSD1, FMP41, YNL162W-A, RPL42A, CBK1, YGP1, ASI2, PGA1, IGO1, GIM3, RPC31, YNL150W, MEP2,
AAH1, YNL140C, FPR1, KRE33, TOM22, NAF1, NCS2, YNL114C, RPC19, DBP2, CYB5, NOP15, YAF9, YNL105W, LEU4, POL1, AVT4, MIC27, PHO23, RPS7B, YNL095C, TOP2, TCB2, PMS1, EOS1,
TPM1, NIS1, MLF3, MSK1, LAT1, RPL16B, YNL067W-A, RPL9B, SUN4, GCD10, NOP2, ARP5, YNL057W, VAC7, COX5A, ALG11, SLM2, YNL046W, YIP3, YNL043C, GPI15, IDH1, HHT2, HHF2, KTR5,
YNL028W, SSN8, FAP1, ARK1, YNL019C, PUB1, SPO1, PYP1, SIS1, RLP7, CIT1, YNR001W-A, RPC34, URK1, SMM1, ACC1, TIM23, RCF2, ATP23, YNR021W, MRPL50, SNF12, MPP6, SEC12, CPR8,
HUB1, DBP6, COQ2, MVD1, AGA1, TRM112, FPK1, MSO1, LYS9, POP2, NOG2, ESF2, HOL1, PUL3, PUL4, YNR066C, DSE4, HXT17, MAN2, AIF1, PAU6, AAD15, HXT11, HPF1, GRE2,
DCP1, CTR9, NOP8, PPM2, ARG8, CDC33, RTC1, PFK27, YOL131W, ALR1, YGK3, MDH2, TRM13, TRM11, HRP1, RPS19A, RPL18A, YOL118C, RRI2, PAP2, PTH4, MDY2, ZEO1, INO4, WSC3,
TPT1, IZH4, WRS1, HMI1, RFC4, TRM10, ADH1, IRA2, REX4, ATP19, BRX1, MDM20, YOL075C, NUF2, PRS5, GPD2, YOL057W, GPM3, PSH1, SPE2, LDS2, YOL046C, PSK2, NGL1, NOP12,
RPP2A, SMC5, MSE1, OPI10, YAP7, MDM38, LAG2, YOL024W, IFM1, TSR4, DIS3, TAT2, TOS7, IRC10, YOL014W, YOL013W-A, HRD1, HTZ1, PLB3, RCL1, COQ10, CSI2, TOP1, IZH2, RRP6,
YSP3, UTP23, TSR3, SGT2, TIR2, AUS1, YOR015W, ERP4, ROD1, SFM1, YOR024W, HST3, AKR2, CYC2, YOR041C, IRC23, TOM6, DBP5, STD1, RAT1, ETT1, NOB1, ASE1, CKA2, YNG1,
CYT1, MSA1, ALG8, GYP1, NRT1, SGO1, RTS2, BUD21, ATX2, DIA2, TGL5, YOR082C, LPX1, OST3, PTC5, TMA46, CMR2, ARF3, RKI1, RPS7A, NUP1, KTR1, RAS1, RGS2, LEU9,
TFC7, PFY1, LEO1, ADE2, EFT1, BAG7, SFL1, ARP8, ELG1, PNO1, YOR146W, MDM32, RPB2, SLP1, ISN1, SME1, MTR10, YRR1, SEY1, SWT1, RPS28A, GLN4, YOR169C, YOR170W, LCB4,
YRM1, DCS2, MED4, ALE1, HEM15, MPC54, GAC1, FYV12, TUF1, MSB1, ULS1, THI72, SLK19, MCA1, BFR1, YOR200W, NOC2, RET1, STE4, SPR2, AIM41, STE13, RPB8, HER1, WTM2,
WTM1, KIN4, RPL33B, IRC13, DFR1, HES1, YOR238W, ABP140, PUS7, ESA1, ENV9, SRL1, YOR248W, CLP1, TUM1, TMA16, CDC31, DSE3, PAC1, FSF1, YTM1, RIM20, CAF20, HEM4, FSH3,
PLP2, YOR282W, RDL2, RRP36, RPS10A, RRS1, TIM18, MUM3, BUD7, YOR300W, RAX1, ISW2, BIL1, MCH5, SLY41, YOR309C, NOP58, DGK1, RPL20B, SPS4, SFG1, GNT1, LDB19, FRT1, YOR325W,
SCD5, MRS2, YOR338W, UBC11, RPA43, RPA190, YOR342C, TYE7, REV1, PYK2, MNE1, MEK1, MSC6, GDS1, CIR2, SNX3, VTS1, PRE10, SCP1, RAD17, RPS12, NDD1, NUD1, AMF1, YOR379C,
RDR1, FIT2, FEX1, YOR392W, PAU21, SAM3, SAM4, ATP15, KAR9, DIM1, KEL3, APM1, CLN2, BBP1, HFI1, YAH1, ATG41, RPL36B, GAL4, YPL245W, IQG1, CIN2, YPL238C, SUI3, ENV7,
RVB2, NSL1, SSO1, FAS2, ALG5, NEW1, FLC1, RPL1A, SAR1, BMS1, YPL216W, CBP3, THI6, PUS1, NIP7, RKM1, TYW1, ETL1, RPL7B, APL5, RSA1, MF(ALPHA)1, MRN1, RTC6, RTT10,
CBC2, SPT14, COX10, DAP1, MEX67, MRX4, SVS1, YPL162C, CDC60, PET20, AIM44, TGS1, NOP53, KES1, POC4, YPL142C, FRK1, GIP3, YPL136W, COX11, TAF14, TBF1, HHO1, TFB2, VPS30,
IDI1, BEM3, CAR1, YPL108W, SYH1, ELP4, MSY1, PNG1, SEC62, NOG1, SSU1, RPS6A, ELP3, SEC16, RPS9A, YPL080C, RPL21B, YPL077C, GPI2, YTA6, UBP16, MUK1, YPL068C, HTC1, CWC27,
TIM50, MFM1, PDR12, SUR1, LCL1, LGE1, KTR6, MNN9, DIG1, CAM1, SGF11, YPL044C, NOP4, SSN3, MRX11, ISM1, YPL039W, EGD1, PMA2, SVL3, TRM44, SUV3, ERG10, SMA1, SKS1,
YPL025C, RMI1, MET12, CTF19, RRP12, TAF3, RET3, TFC8, AEP3, AIM45, REC8, SUT2, RPA135, CMR3, YPR015C, TIF6, MCM4, ATP20, YME1, NTO1, GLN1, ERV2, RPL43A, YPR044C, TAH18,
ATG11, MAK3, YPR053C, SMK1, SEC8, ARO7, FCY1, YPR063C, SPE3, MED1, TKL1, YPR074W-A, YPR077C, TEF1, DIB1, MDM36, YPR084W, SUA7, VPS69, SRP54, ASR1, YPR096C, YPR099C, SNT309, RPL11A,
FHL1, COG4, ISR1, DBF20, MRD1, PIS1, ALE2, RGC1, CLB2, YPR123C, YPR127W, ANT1, SCD6, RPS23B, SPN1, CTF4, RRP9, MEP3, LOA1, KAR3, RRP15, NOC4, YPR147C, URN1, MAY24,
GPH1, ORC4, TIF3, RHO1, JIP5, YPR170C, VPS4, CSA1, YPR177C, AOS1, SEC23, RPO26, SKI3, RPC82, QCR2, AQY1, YPR195C, YPR196W, ARR2, Q0010, Q0032, COX1, AI1, AI2, AI3,
AI4, AI5_ALPHA, ATP8, ATP6, COB, BI2, BI3, BI4, Q0142, Q0143, Q0144, SCEI, Q0182, COX2, Q0255, COX3, BDH2, BDH1, ECM1, PEX22, AIM2, SPC72, BOL3, GCV3, CLN3,
CDC19, RBG1, FUN12, MTW1, DRS2, MAK16, LTE1, PMT2, CCR4, ATS1, FUN30, LDS1, DEP1, CYS3, MDM10, SSA1, SEN34, ADE1, KIN3, DFP1, KTD1, DFP2, PRM9, YAT1, SWH1,
YAR053W, YAR060C, YAR061W, YAR062W, YAR066W, YAR069C, YAR070C, PHO11, IMD1, YAR075W, YBL113C, YBL112C, YBL111C, YBL109W, PAU9, YBL108W, PKC1, YBL100C, BNA4, BRN1, YBL096C, MRX3, YBL094C, ROX3, AVT5,
TEL1, RPL23A, CDC27, YBL081W, AAR2, YBL073W, RPS8A, KTI11, YBL071C, YBL070C, AST1, PRS4, UBP13, TOD6, YBL053W, SAS3, MOH1, EDE1, PSY4, COR1, ECM13, FUI1, URA7, STU1, HEK2,
PET9, YBL029W, YBL028C, RPL19B, LSM2, NCL1, HAP3, POP8, FUS3, RRN6, FMT1, YBL012C, SCT1, LAA2, ALK2, UTP20, HTA2, HTB2, RER2, HHF1, HHT1, IPP1, GRX7, KAP104, GAL7,
GAL1, FUR4, POA1, CHS3, YBR027C, CDS1, RKM3, RPL4A, YBR032W, EDS1, HMT1, CHS2, ATP3, FIG1, TCM62, RPS11B, REB1, YBR051W, AKL1, ORC2, CNM1, YBR064W, NRG2, TIP1, TAT1,
YBR071W, RDH54, PFF1, RPG1, TEC1, MIS1, RPL19A, AAC3, IST2, RFC5, POL30, TOK1, DPB11, SIP4, EXO70, TAX4, SCP160, PRY3, NET1, APQ13, SMC3, UTP18, YJL067W, MRPL8, COA3,
LAS21, ZAP1, LOG1, TIM54, YJL052C-A, IRC8, MTR4, CHM7, SNX4, TAD2, HCA4, VPS53, YPL276W, FDH2, YAR009C, YBR219C, YCL074W, YCL075W, YDR098C-A, YDR316W-B, YDR365W-A, YEL076C, YEL076C-A, YER137C-A, YFL002W-A,
YGR027W-A, YGR109W-B, YIL171W, YIL080W, YIL082W-A, YLR035C-A, YLR256W-A, YLR410W-A, YML040W, YOL103W-B, MIP6, YPR158C-D, YPL060C-A, YBR012W-A, YBL101W-A, AAP1, YDR261C-D, YDR261W-A, YGR161W-A, YCL022C, YLL047W, YLL044W

Microarray analysis - WT vs TF Deletion (indirect evidence; Salin 2008, PMID 18627600). Strain BY4742. Condition: Grown in YPD medium at 30 ºC to and A600 of 0.5. Transcription factor gene deletion. Genes negatively regulated (2559):
YAL066W, YAL064W-B, TDA8, NHP6B, YBR090C, TIM12, PBY1, RXT2, VPS15, MMS4, YBR099C, FES1, SIF2, AIM3, ALG1, YSA1, CYC8, RAD16, LYS2, YBR116C, TKL2, TFC1, OPY1, SHE3, CCZ1,
MEC1, MAK5, ADH5, ARA1, APD1, SPP381, SLI15, ICS2, IFA38, CDC28, TOS1, YSY6, EXO5, UBS1, TYR1, POP7, NPL4, SEC66, SMY2, YBR174C, ECM31, YBR178W, DTR1, RPS6B, SMP1,
YBR184W, GDT1, YBR191W-A, MED8, PGI1, KTR4, BEM1, COS111, LDH1, KTR3, FTH1, NGR1, MET8, SDS24, HPC2, YBR220C, PCS60, TDP1, YBR224W, MCX1, PBP2, ARC40, VHC1, AAG1, ERT1,
VVS1, GPX2, ISW1, SPO23, MRPS5, SRB6, SHG1, RGD1, TAE1, MIC12, YPT10, TSC10, SLM6, BIT2, HSM3, UBX7, CHK1, YBR277C, DPB3, PAF1, HAB1, APM3, SNF5, VBA2, SUL1,
MAL32, YCL076W, VBA3, CHA1, MRC1, PEX34, LRE1, APA1, SPS22, EMC1, MGR1, GID7, STE50, RRP7, FUS1, HBN1, FRM2, KCC4, LEU2, NFS1, BUD3, GBP2, SGF29, CWH36, LDB16,
RER1, YCR001W, MRPL32, RVS161, ADY2, YCR013C, POL4, YCR018C-A, MAK32, HSP30, YCR022C, SLM5, YCR025C, RHB1, SYP1, PHO87, YCR038W-A, MATALPHA1, RRT12, ACL1, CTR86, PWP2, TAH1, TVS1, YCR064C,
HCM1, IMG2, SSK22, SOL2, ERS1, FUB1, TRX3, YCR085W, YCR087C-A, YCR090C, KIN82, CDC39, HMRA1, YCR097W-A, GIT1, YCR099C, EMA35, YCR102W-A, PAU3, RDS1, COS7, HXT15, THI13, AAD4, YDL240C-A,
LRG1, ADY3, GUD1, PHO13, YPD1, GYP7, BRE4, PTP1, SSB1, YDL228C, HO, SHS1, HBT1, YDL221W, CDC13, GDH2, PRR2, UGA4, CWC2, RTN2, TRM8, MGT1, YDL199C, GGC1, YDL196W,
NUS1, ARF1, UFD2, PPH22, MRX19, AIT1, PCL9, DLD2, YDL177C, GID12, UGA3, UGX2, FAP7, CDC36, CDC9, YDL162C, DHH1, STE7, MSH5, SAS10, RPN5, YDL144C, BPL1, SCM3, RDI1,
SRF1, CDC53, VCX1, PCL2, CDC48, HNT1, YDL124W, SNA4, ATG20, RRP42, NSE4, POL3, DUN1, SNU23, RPN6, YDL096C, PMT5, RAM1, NUR1, ASM4, YDL086W, RPL13A, VAM6, AHK1, YET3,
YDL071C, CBS1, IDP1, PEX19, UBC9, RPS29B, TSR1, USO1, PBP4, SLC1, NPC2, MRP10, BSC1, PUS9, SLM3, PRP9, YDL026W, YDL023C, GPD1, GPM2, RPN4, YDL016C, TSC13, NOP1, SLX5,
YDL012C, YDL009C, MCD1, RMD1, RCR2, RAD57, SNQ2, RPL4B, FAL1, ATG31, PST2, CPP3, EHD3, ENA5, ENA1, RSM10, HEM12, VMS1, PST1, EMC10, TGL2, UBC5, MAK21, YDR061W, AIM7,
RPS13, SNF11, PPH3, PDC2, RRP8, ILT1, RLI1, UBC13, YDR095C, GIS1, ARX1, SPO71, TMS1, ARP10, YDR109C, FOB1, ALT2, YDR114C, MRPL1, DPB4, YDR124W, SWF1, SAC6, FIN1, YDR131C,
MRX16, YCF1, VPS61, RGP1, HPR1, MTQ2, PEX7, TAF12, YDR149C, NUM1, ENT5, SSY1, SEC5, TAF10, CDC37, SEC7, SUP35, ARG82, HMO1, UBC1, SDH4, CSN9, PLP1, ATC1, YDR187C,
CCT6, HST4, NUP42, REF2, CAB5, SPC19, YDR203W, MSC2, GCD6, UPC2, SPR28, HTB1, PCF11, COX20, HEM1, MRPL7, SEC26, VHS1, YDR248C, YDR250C, PAM1, MET32, RMD5, CTA1, HSP78,
SWM1, DIN7, HEL2, CIA1, MSW1, YDR269C, CCC2, YDR271C, PMP3, PHM6, MRX10, GCN2, DPP1, MGP12, RTT103, YDR290W, DPL1, PRO1, CFT1, GPI11, PFU1, PMT7, SRB7, SUM1, TFB1,
SSF2, IPK1, OMS1, SWA2, DAD4, ASP1, MRPL35, TIM11, YCG1, YSP2, SKP1, IRC3, RQC1, SWR1, MSN5, MRPS28, FCF1, YDR341C, HXT6, SVF1, SBE2, YPQ2, TRP4, EAF1, YDR360W,
BCP1, SEM1, YPR1, FRQ1, PHO92, ATP17, RGA2, SDH6, NKP1, ATO3, CIN10, RVS167, UBA2, IAT4, YDR396W, UTP5, URH1, DIT2, DIT1, RPB7, PDR15, ADE8, RPL12B, HKR1, SIP1,
CAD1, YDR426C, RPN9, DOT1, APT2, SSN2, YDR444W, YDR445C, ECM11, RPS17B, GUK1, NHX1, MFA1, STP1, RMT2, PKH3, YDR467C, TLG1, RPL27B, YDR476C, SNF1, PEX29, DIG2, VPS72, PAC11,
SLD5, PUF6, LCD1, PLM2, SAM2, SPG3, SDH7, EMI1, GRX2, SLF1, YDR521W, SPS2, SPS1, API2, YDR526C, HLR1, QCR7, FDC1, YDR541C, YDR543C, YDR544C, YRF1-1, YEL073C, DLD3, HXT13,
YEL068C, AVT2, NPR2, SOM1, HHY1, MAK10, RML2, PAU2, GLY1, IES6, YEF1, ANP1, MTC7, ECM10, SNU13, MMS21, EAF5, NPP2, EDC3, GLC3, GCN4, YEL008W, YEA4, IRC22, MNN1,
NOP16, FMP52, TMA20, PRP22, FAA2, AFG3, ISC1, SBH2, GPA2, YAT2, CHO1, SMB1, CHZ1, ZRG8, ARB1, KRE29, YER039C-A, GLN3, MXR1, ERG28, ISD11, JHD1, HOM3, PIC2, HIS1,
RPL34A, FCY21, THO1, VHR2, ARG56, RNR1, VTC1, YER076C, ICP55, YER079W, SER3, GET2, LDM1, ILV1, AIM10, DOT6, MET6, YER091C-A, TSC11, RAD51, SHC1, UBC6, AST2, SSA4, GLE2,
KAP123, RPL23B, SCS2, GLO3, DSE1, RSP5, COM2, GDI1, YER137C, YER138W-A, PEA2, COG3, SPT2, GCG1, PAB1, CCA1, ADK2, RAD3, BRR2, RAD24, TMT1, BMH1, YER181C, TOG1, YER186C,
YER187W, YER188W, YRF1-2, YFL065C, COS4, SNO3, SNZ3, AGP3, AQY3, DAK2, YFL051C, ALR2, EMP47, RGD2, SEC53, YFL040W, ACT1, YPT1, MOB2, RIM15, HAC1, CAF16, GYP8, BST1, EPL1,
BUD27, GAT1, PAU5, LPD1, SMX2, HXT10, BLM10, VTC2, MSH4, LOC1, YPI1, SAD1, YFR006W, YFH7, FAR7, GCN20, DCV1, AIP5, IGD1, CSS2, LSB3, CDC14, SMC2, RPL2A, RPL29,
QCR6, RSC8, SAP155, KEG1, IRC6, MRX20, KGD4, YFR056C, IRC7, YFR057W, COS12, PAU11, YPS5, VEL1, ZRT1, HXK2, RMR1, ANK1, YGL239C, ADE57, SEC15, YGL230C, SHE10, VID30, OST5,
VRG4, NIF3, CHC1, YGL204C, ARO8, MCM6, EMP24, MDS3, GCN1, YGL193C, IME4, CDC55, RPS26A, TPN1, GTS1, ATG1, MPT5, SAE2, BUD13, NUP49, PMR1, YGL165C, YRB30, AIM14, ARI1,
PEX14, ROG1, HUL5, YGL140C, FLC3, YGL138C, ITC1, CEG1, RSM23, SCS3, MON1, NAB2, COQ8, YGL118C, ARO5, YGL114W, CUE3, RMD9, VPS73, RPL28, YGL102C, YGK1, SEH1, LSG1, USE1,
SRM1, TOS8, VPS45, SPC105, NBP35, MF(ALPHA)2, YGL088W, MMS2, LCL3, SCY1, MIY3, YGL081W, KXD1, MPS2, YGL074C, RPB9, NPY1, ALG2, MRH4, PUS2, DUO1, PKP2, SDS23, OLE1, ERV14,
YGL052W, MST27, TYW3, RPT6, ALG13, RIM8, RNA15, YGL042C, YGL039W, OCH1, AGA2, RPL24A, RPL30, CGR1, CWH41, TRP5, PGD1, YGL024W, GET1, JAC1, ATE1, ERG4, LEU1, COG7, CDH1,
ERP6, CUL3, PEX31, ECT1, STF2, SEC9, NMA2, YGR011W, SNU71, MSB2, EAT1, YGR018C, MTL1, RPS25A, IMO32, GSC2, TIM21, ORM1, KSS1, BUD9, MTE1, RME1, TFC4, UFD1, FMP48,
YGR054W, MUP1, PEF1, ERG25, VHT1, YGR067C, YGR069W, ROM1, ENV11, PRP38, YGR079W, TWF1, TOM20, VAS1, RRP46, TPC1, ESP1, TEL2, GTF1, NOP7, SRB5, VMA21, YGR107W, CLB1, CLD1,
YGR111W, DAM1, YGR114C, RPS23A, MEP1, PPT1, VSB1, UTP8, SYF2, YGR130C, FHN1, PEX4, PRE9, YGR139W, SKN1, ENP2, ECL1, NAT2, RPL24B, GPC1, CCM1, RSR1, CHO2, MTR3, YGR164W,
CLC1, PEX35, PUS6, PSD2, MSM1, RBG2, ERG1, PBP1, RNR4, TIM13, YGR182C, TYS1, HIP1, PDX1, XKS1, SKI6, FYV8, ELP2, TDA10, SER2, YGR210C, ZPR1, CRM1, YGR219W, TOS2,
HSV2, YGR228W, BNS1, NAS6, PHO81, PFK1, YGR242W, SOL4, GCN5, PUP2, COQ6, MTM1, RAD2, APL6, BUD32, YGR265W, YGR266W, FOL2, HUA1, YGR269W, SLH1, YGR272C, RTT102, CAB4, SCW4,
BGL2, ERV29, ZUO1, MAL11, COS6, YRF1-3, ARN2, DFP4, YHL042W, YHL041W, CBP2, YHL037C, MUP3, VMR1, SBP1, GUT1, OCA5, WSC4, YHL026C, SNF6, NPR3, SPO11, MCO14, OTU2, YHL012W,
ETP1, YHL008C, SHU1, HSE1, RPL14B, OSH7, LEU5, NEM1, GPA1, STP2, RPL27A, ARD1, YSC84, ARG4, RPS27B, MYO1, THR1, RPN1, DAP2, SLT2, RRM3, YHR033W, PIH1, BRL1, MSC7,
VMA10, SRB2, DOG1, FSH1, YHR049C-A, COX6, YHR054C, PAN5, SSZ1, RRP3, SSF1, RRP4, PCL5, NOP10, QNS1, PPE1, PTC7, IRE1, SAE3, LAM4, NAM8, RPF1, GAR1, MSR1, AHT1,
PAL2, BIG1, SBE22, GRE3, YPT35, TRR2, CDC12, GGA2, APE4, BZZ1, TOM71, EPT1, NDT80, YHR130C, ECM14, IGO2, ARO9, YHR139C-A, RPL42B, RPC10, DCD1, YHR145C, CRP1, SKG6, MTC6,
SPO12, SPO16, LAM1, LIN1, KEL1, TDA11, SOL3, MTG2, DBP8, ATG7, SPC97, ENO2, CTR2, ROF1, STB5, RGD3, UTP9, RIX1, AIM46, RPN10, PPX1, SMN1, RPS4B, SET5, BAT1,
YIL177C, CSS1, YIL168W, SOA1, YIL165C, NIT1, SUC2, SMU2, BNR1, AIM20, VPR1, ESL1, MLP2, NDC80, YIL141W, REV7, OM45, TAO3, MET18, RRT14, KGD1, AYR1, SIM1, QDR2, QDR1,
PRM5, NUP159, SDP1, HPM1, PFK26, SLM1, YIL100W, SGA1, FMC1, FYV10, BMT5, PRK1, LYS12, YIL089W, AVT7, YIL086C, KTR7, RCI37, SEC28, SER33, PCI8, RPS24B, SEC6, SNP1, YIL055C,
YIL054W, RPL34B, MET30, CBR1, PKP1, PRM2, CAP2, BCY1, YIL032C, SSM4, EMA17, EMC5, YIL025C, ATG45, VID28, SNL1, PDR11, YIL012W, TIR3, EST3, URM1, NAS2, EPS1, BET1, CFD1,
INP51, AIM21, IST3, EGH1, PRI1, STS1, SQT1, GAT4, VLD1, RPR2, YIR016W, MET28, FLO11, YIR020C, SEC11, INA22, DCG1, MGA2, LYS1, NRE1, IRC24, HYR1, GTT1, YIR042C, YIR044C,
YJL225C, PAU1, VTH2, YJL218W, IMA5, YJL215C, YJL213W, NCE101, RCY1, ECM25, CDC6, RPL39, BUD19, RFA3, TOH1, YJL169W, SET2, ERG20, PIR5, FAR1, SSY5, FBP26, VPS35, INO1, YJL150W,
IDS2, IRC9, YAK1, YUR1, MRS3, AIM23, URA2, PBS2, LSM1, YJL119C, PHO86, NCA3, ASF1, PRM10, IME2, MEF2, LSB6, CHS6, SAP185, RNR2, APS3, TPH3, YJL015C, CCT3, YJL009W,
CCT8, YJL007C, SYS1, PRE3, SAG1, TDH2, CAL4, YJR015W, REC107, BNA1, RAV1, PET191, MLO127, NUP85, POL32, VPS55, SSC1, UTR1, OSM1, BFA1, KCH1, HIT1, YJR056C, CDC8, APS2,
PTK2, LIA1, MOG1, HOC1, YJR079W, AIM24, TMH11, EMC2, BIR1, GRR1, BUD4, IME1, RPL43B, JJJ3, SOD1, LIH1, RSM7, YJR115W, STE24, IBA57, VPS70, MNS1, NMD5, MCM22, HOM6,
HIR3, IPA1, YJR149W, DAL5, YJR154W, SOR1, MPH3, YKL222C, FRE2, SRY1, OXP1, STE6, CBT1, TOR2, PTK1, YKT6, DPH2, CNB1, HYM1, MTR2, YKL177W, LST4, TPO5, MRPL38, TPK3,
YKL165C-A, MCD4, PIR1, PIR3, KDX1, APE2, RPS27A, GPM1, NNR2, MCR1, DBR1, RPT1, SDH3, CMC1, YKL136W, OCT1, RRN3, YKL123W, DGR2, VPH2, YKL115C, APN1, RAD27, ABF1, YKL111C,
AAT1, SEG2, GFA1, APE1, CWP2, CUE2, HOT13, YKL083W, TEF4, SMY1, PSG1, YKL070W, YKL069W, NUP100, MNR2, YKL063C, TMA19, OAR1, MDM35, YKL053W, CSE4, DCW1, MMO1, RGT1, AIM26,
YKL033W-A, IXR1, TCD2, GPX1, URA6, CDC16, SWD2, HCS1, PUT3, SFT1, RPL14A, AUR1, MRP17, MET14, MRPL13, MEH1, FOX2, TOF2, FPT1, HEL1, YKR018C, VPS51, NTR2, RPC37, CAF4,
GAP1, YKR040C, YKR041W, FMP46, HFL1, UTP30, KTR2, TFA2, LAS1, PAM17, GPT2, YKR070W, DRE2, AIM29, YKR075C, MSA2, VPS501, MTD1, RPF2, HBS1, PRP16, OMA1, TGL4, SRL3, PTR2,
UBP11, AYT1, HSU1, JLP1, YCT1, YLL053C, AQY2, FRE6, RPL8B, ENT4, YLL037W, IRC19, YLL032C, GPI13, FRA1, HSP104, SSA2, HIF1, YLL020C, KNS1, DPS1, BPT1, PUF3, YEH1, COX17,
DNM1, YLR001C, CMS1, THI73, NSE1, PAM18, RLP24, YLR012C, MEU1, YEH2, SDO1, UBR2, SNF7, AAT2, ADE16, YLR031W, RAD5, MLH2, COX12, RIC1, NFG1, TRX1, PDC1, YLR046C, OSW2,
REX2, BUD28, BMT6, SND2, MEF1, RGR1, LAM6, BUD20, FMP25, SIC1, SRL2, EMP70, RAX2, NYV1, ERG27, APC9, CDC45, REA1, REX3, YLR108C, AHP1, YLR111W, YLR112W, HOG1, YPS3,
YLR123C, YLR124W, DIP2, ZRT2, USB1, PDC5, RKM5, RRN5, PUT1, RMP1, SMD3, RNH203, ASP3-1, YLR161W, YLR162W, MAS1, RPS31, YLR169W, DPH5, YLR179C, SAM1, SKG3, MMR1, PEX13, HCR1,
UPS1, NCW2, PWP1, COQ9, YLR202C, HRD3, TUB4, CPR6, COA4, IFH1, UCC1, CDC42, YLR230W, BNA5, YLR235C, VPS34, CSC1, SSP120, YLR252W, HAP1, GSY2, RPS28B, NEJ1, PDR8, BOP2,
YLR269C, DCS1, CMG1, YLR278C, RSO55, PUT7, CTS1, MEC3, SEC72, GSP1, ATP14, YLR297W, HRI1, YLR302C, MET17, STT4, CDA2, YLR311C, ATG39, CDC3, TAD3, YLR317W, MMS22, VPS65, PEX30,
YLR326W, NMA1, CHS5, JIP3, RPS25B, RPP0, GAS2, RPL26A, YLR345W, CIS1, KAP95, DIC1, LUG1, BUD8, ILV5, ATG33, RSC2, VPS38, STE11, GRX8, YLR365W, YLR366W, SSQ1, ROM2, VID22,
SEC61, NAM2, SMC6, SWC7, VAC14, CST9, SKI2, BDF1, YLR400W, YLR402W, DUS4, RPL31B, BLS1, UTP21, INA1, PUN1, CDC73, DCK1, ATG17, TDA5, MAG2, CRN1, IMD3, CNA1, ECM30,
CAR2, SEC39, ECM7, YLR444C, VMA6, RIF2, YLR460C, PAU4, YLR462W, YLR464W, YRF1-4, YRF1-5, YML133C, COS3, PGA3, TUB3, GTR1, NDI1, YML119W, NGL3, YML116W-A, BUL2, COQ5, YML108W, URA5,
SEC65, NUP188, CAC2, ARG81, TAF13, UTP14, PRE8, UFO1, AIM33, YML083C, DUS1, BET5, RPL6A, TCB3, POB3, SMA2, ORC1, RPS1B, OGG1, YML053C, GAL80, RSE1, RRN11, VPS71, CGI121,
SRC1, RAD52, TSA1, YOX1, NSE5, YML018C, UBX2, SPT5, YML009W-B, YML009C-A, MIN4, YPT7, MIX17, AIM34, TAF4, PLB2, HXT2, SEC59, ERG5, SOK2, MRPL3, TAP42, FAR8, RSF1, EIS1,
YMR031W-A, IMP2, CCS1, SUB1, ARA2, ARG80, CSM3, ERB1, FAR3, STB2, STV1, YMR057C, FET3, RIM9, KAR5, SOV1, AVO2, MOT3, IRC21, VPS20, CTF18, NAM7, ADH3, SEG1, YMR086C-A,
AIP1, UTP15, SNZ1, MTG1, ATP25, MUB1, SRT1, HFD1, EUC1, PKR1, EPO1, STO1, SAS2, RRB1, FDO1, NDE1, NUP53, YMR153C-A, RIM13, MRPS8, YMR158C-A, ATG16, HLJ1, INP2, MSS11,
EAR1, DDR48, SIP18, MMT1, FPY1, SSO2, RTP1, HSC82, GCV2, SGS1, SPG5, YMR194C-A, ICY1, CIK1, CLN1, ROT1, RAD14, YMR206W, HFA1, YMR209C, EFR3, SCJ1, SKY1, GUA1, MTF1,
RPS10B, FUS2, RNH1, RKR1, GAD1, GTO3, YMR253C, YMR254C, ROY1, YMR262W, PPA2, PRP24, RRN9, URA10, SCS7, ZDS1, RCE1, BUL1, DSK2, AEP2, NGL2, HAS1, LIP1, DYN3, UBP15,
GAS1, GLC8, PRE5, ADH6, YMR321C, ERR3, YNL337W, SNO2, SNZ2, THI12, KRE1, VNX1, ABH1, PFS2, PHA2, ATP11, SKP2, ZIM17, KRI1, BXI1, RPL18B, TRF5, MRX6, CAF40, SEC21,
WSC2, CAF120, MET2, TOF1, BNI1, BSC4, PIK1, YIF1, POL2, LTO1, SIP3, FOL1, RAD50, ATG2, ZWF1, LAP3, YTP1, SIN4, YNL235C, BNI4, CSL4, JJJ1, ATG4, PEX17, RRG9,
SSB2, YNL208W, YNL205C, YNL203C, SPS19, NNR1, SLZ1, YNL195C, YNL193W, CHS1, DUG3, YNL190W, SRP1, KAR1, SWT21, UBP10, NPR1, IPI3, RHO5, NOP13, MDG1, APC1, BNI5, IBD2, RPL42A,
CBK1, IGO1, NSG2, CUZ1, RPC31, PGA2, MEP2, AAH1, YNL140C, NAM9, FPR1, YNL134C, CPT1, NRK1, ESBP6, NAF1, NCS2, DCP2, YNL115C, YAF9, INP52, LEU4, POL1, MIC27, RAS2,
PHO23, RPS7B, APP1, TCB2, SAL1, PMS1, LAT1, RPL16B, NOP2, ARP5, YNL058C, YNL057W, OCA2, MSG5, ALG11, SLM2, YNL046W, LAP2, YIP3, YNL043C, NCE103, BCL1, SIW14, KTR5, YNL028W,
SSN8, FAP1, YNL018C, PUB1, SPO1, PYP1, LST8, HRB1, CIT1, YNR001W-A, SWM2, VPS27, URK1, ARE2, ATP23, SEC12, ALG12, HUB1, ABZ1, SOL1, RSM19, DBP6, MVD1, FPK1, YNR048W,
MSO1, LYS9, BRE5, NOG2, HOL1, BIO5, BIO3, FRE4, YNR061C, DSE4, PDR18, AIF1, PAU6, AAD15, IMA2, HPF1, YOL153C, GRE2, DCP1, RRP40, PPM2, ARG8, RTC1, MDH2, TRM13,
HRP1, RPS19A, MCH4, RRI2, PAP2, PTH4, ZEO1, INO4, YOL106W, TPT1, IZH4, YOL099C, SDD3, COQ3, HMI1, SPO21, MSH2, HAL9, BRX1, DSC2, SDH5, RTG1, CRT10, GPD2, THI20,
PSH1, DDR2, SPE2, GAL11, LDS2, PSK2, NTG2, NGL1, NOP12, RPP2A, PRE6, YOL037C, SMC5, OPI10, SIL1, YAP7, MDM38, LAG2, YOL024W, IFM1, DIS3, TAT2, TLG2, ESC8, YOL014W,
RCL1, MDM12, RPB11, SIN3, IZH2, PHO80, UTP23, SGT2, YOR008W-B, TIR2, YOR012W, YOR013W, YOR015W, ERP4, PET127, ROD1, YOR019W, SFM1, AHC1, YOR024W, HST3, STI1, CIN5, DFG16, YOR041C,
CUE5, IRC23, DBP5, STD1, RSB1, TMC1, SGT1, ASE1, CKA2, RPL3, CYT1, ALG8, VPS5, GYP1, NRT1, SGO1, UFE1, RTS2, ATX2, DIA2, YOR082C, CMR2, RPS7A, KTR1, CRC1,
PIN2, VAM3, TFC7, TRS33, RPT5, LEO1, CAT5, IAH1, ADE2, BAG7, IDH2, SFL1, ARP8, LSC1, YOR146W, MDM32, RPB2, SLP1, ISN1, MTR10, PNS1, YRR1, SEY1, SWT1, RPS28A,
GLN4, YOR169C, YOR170W, LCB4, YRM1, DCS2, MED4, GAC1, DCI1, RPS30B, FYV12, SER1, YOR186W, PEX27, TOA1, LIP5, MCA1, MRM1, HIS3, RET1, PTP2, NPT1, RUD3, ODC2, RPB8,
YOR225W, ISU2, WTM2, WTM1, MKK1, KIN4, IRC13, HES1, YOR238W, DGA1, CDC31, RBL2, PNT1, PAC1, MOD5, CAF20, HEM4, RFM1, FSH3, YOR283W, RDL1, RDL2, RRP36, MPD1, YOR289W,
YPK9, BUD7, RAX1, BIL1, RRG7, MCH5, SLY41, YOR309C, NOP58, SFG1, YOR318C, FRT1, YOR325W, SNC2, YOR331C, VMA4, YOR338W, RPA43, RPA190, SOG2, GDS1, SNX3, PRE10, PIP2, YOR364W,
SCP1, RPS12, NUD1, ALD4, GDH1, YOR379C, RDR1, FIT2, FIT3, FRE5, YOR385W, PHR1, YOR387C, YOR389W, FEX1, HSP33, PAU21, PAU22, HSP32, YPL278C, ATP15, KAR9, ACM1, DIP5, KEL3,
CUB1, BBP1, HFI1, VIK1, ATG41, RPL36B, CIN2, YPL238C, SUI3, ENV7, RVB2, VMA11, SSO1, FAS2, USV1, YPL229W, CET1, NEW1, CHP1, MMT2, FMP40, RPL1A, SAR1, LEA1, NIP7,
RKM1, TYW1, APL5, MIY2, POS5, UIP4, MRN1, PPQ1, CBC2, TRE1, SPT14, NIP100, COX10, OYE3, MEX67, MRX4, SET6, SVS1, PRM4, KIP2, PEP4, RRD2, RPL33A, MKK2, SPP1,
GIP3, YPL136W, ODC1, COX11, TBF1, SPC29, IDI1, BEM3, CQD1, YPL108W, SYH1, MSD1, YPL102C, ATG21, INA17, MGR2, PNG1, EEB1, SEC62, SSU1, RPS6A, YDC1, YPL080C, RPL21B, YPL073C,
MUK1, YPL068C, HTC1, CWC27, ALD6, MFM1, GRX5, PDR12, LCL1, LEE1, KTR6, OAZ1, MNN9, CAM1, SGF11, VPS16, YPL044C, ISM1, PMA2, YFS1, SVL3, TRM44, CTF19, IRC15, HST2,
CIP1, RRP12, TAF3, CHL1, TFC8, AEP3, ULA1, HAT1, CIT3, PDH1, AIM45, REC8, HAA1, SUT2, RPA135, YPR015C, MCM4, ATP20, AGC1, SDD4, EAF3, YME1, ATH1, YPR027C, YOP1,
APL4, NTO1, ARP7, GLN1, YPR039W, RPL43A, YPR044C, YPR053C, SMK1, TFB4, BRR1, JID1, HOS1, MED1, LTP1, TKL1, YPR074W-A, MRL1, YPR084W, SRP54, NVJ2, YPR092W, YPR096C, RPL11A, ISR1,
YTH1, DBF20, RGC1, CLB2, CTR1, YPR126C, ANT1, YPR130C, NAT3, TOM5, MSS18, RRP9, MEP3, KAR3, YPR146C, YPR150W, SUE1, URN1, MAY24, PIN3, TDA6, CUR1, KRE6, GPH1, RHO1,
MET16, NUT2, JIP5, YPR172W, DPB2, YPR177C, PRP4, HDA3, AOS1, SMX3, GDB1, ATG13, PZF1, AQY1, YPR196W, SGE1, ARR1, ARR2, ARR3, YPR202W, AI3, AI5_ALPHA, AI5_BETA, ATP8, COB,
BI2, BI3, OLI1, Q0143, Q0144, Q0182, COX3, BDH1, CNE1, GPB2, ACS1, CLN3, CDC19, FUN12, MTW1, PRP45, GIP4, SNC1, DRS2, MAK16, LTE1, FUN26, TPD3, NTG1, SYN8,
CYS3, MDM10, FUN14, SSA1, TFC3, ERP1, BUD14, ADE1, PAU7, UIP3, KTD1, DFP2, YAT1, SWH1, FLO1, YAR053W, YAR060C, YAR061W, YAR062W, YAR066W, YAR068W, IMD1, YAR075W, YBL111C, YBL109W,
PAU9, YBL108W, SEA4, RTG3, YBL100C, YBL096C, YBL094C, ROX3, SCS22, MAP2, MRP21, AVT5, TEL1, HOI1, YBL083C, PET112, NUP170, YBL077W, YBL073W, KTI11, PRS4, UBP13, SEF1, YBL065W, KIP1,
SKT5, YEL1, SHP1, TOD6, SAS3, MOH1, COR1, FUI1, PRE7, ERD2, MRPL16, APL3, YBL036C, RIB1, HEK2, PET9, YBL029C-A, YBL029W, YBL028C, NCL1, PIM1, POP8, RRN6, FMT1, SCT1,
LAA2, SLA1, NTH2, RER2, GPI18, HHT1, YBR013C, KAP104, GAL7, GAL1, POA1, ETR1, RPL4A, EDS1, HMT1, CSG2, CHS2, FAT1, ZTA1, REB1, REG2, YBR051W, MRX18, AKL1, TRM7,
YBR062C, CNM1, YBR064W, NRG2, TAT1, ALG14, HSP26, RDH54, SLM4, ECM33, UBC4, MIS1, RPL19A, POL30, TOK1, GWT1, SIP4, ARG3, YJL086C, EXO70, TAX4, ARP4, PRY1, APQ13, SMC3,
JEM1, YJL070C, YJL068C, YJL067W, YJL064W, COA3, LAS21, IKS1, ZAP1, LOG1, TIM54, YJL052C-A, TDH1, CHM7, RTT101, YJL043W, LOH1, SNX4, TAD2, MAD2, VPS53, YLL017W, YPL276W, FDH2, YAR009C,
YBR219C, YCL019W, YDR034C-D, YBL005W-B, YDR034C-C, YDR098C-A, CSH1, YDR261C-C, YDR316W-B, YDR316W-A, YDR365W-A, YEL076C, YEL076C-A, YER053C-A, YER137C-A, YER159C-A, YFL002W-A, YGR038C-A, YGR038C-B, YAR010C, YGR027W-A, YGR161C-C, YHL009W-B, YHL009W-A, YIL080W,
YJR027W, YJR028W, YJR026W, YLR157C-B, LYS21, YLR035C-A, YLR227W-B, YLR256W-A, YML039W, GIP2, YOL103W-B, MIP6, YOR142W-A, YOR192C-A, YOR343W-A, YRF1-8, YPL257W-A, YPL257W-B, YPR158C-D, YBL101W-A, YCL020W, YDR210C-D, YDR261W-A, YDR261W-B, YHR214C-C,
YLR410W-B, YML045W-A, YNL054W-B, YOR192C-B, YPR158W-B, YCL022C, YLL047W, YLL044W, YLR154W-A

Microarray analysis - wt vs TF mutant (indirect evidence; Salin 2008, PMID 18627600). Strain BY4742. Condition: YPD. Genes positively regulated (162):
MUD1, YBR144C, SLX1, APE3, YBR292C, VAC17, AGP1, TUP1, FIG2, OCA4, GCS1, YDL114W-A, YDR029W, TVP23, ARO1, NBP2, CWC15, NGG1, SAS4, IVY1, CHL4, MTH1, PIB1, SPC110, MUS81,
HEH2, YDR491C, GIM4, HEM14, MRX1, SWI4, FTR1, SPI1, RPH1, THI5, ZNF1, SMC1, IOC3, PTR3, RTF1, KIP3, VAM7, SPT16, SEC27, DBP3, VMA7, TPO2, ADE3, PHB2, YGR291C,
OPI1, APM2, RRF1, MED6, OSH3, DSE2, YAP1801, TPM2, TMA108, YIL058W, GVP36, NOT3, CKA1, YIR040C, CYR1, TMA22, NPA3, SAC1, RCN1, HSL1, LPX2, YKR045C, XYL2, YLR125W, QRI5,
YLR236C, LIP2, NDL1, MCM5, SMD2, DBP9, CDA1, CSR1, COX8, SEI1, FMP27, PHO84, NAB6, RAD10, ATP18, PIF1, YML057C-A, SPC2, MRPL39, PLB1, YMR013W-A, YMR084W, YMR085W, MGR3, GAT2,
RGM1, STB1, CNM67, ADE12, INN1, LSM7, SRV2, MET4, YPT53, BUD17, ZNG1, PET494, SPT20, RPL25, SHR5, NBA1, HST1, RPS15, PFA4, BUB3, SHE4, VPS21, VPS17, SYC1, DED1,
SAS5, RPN8, YOR314W-A, MYO2, MIP1, ALA1, TEA1, HAP5, FRE3, ERR2, PBI1, YAR1, DDC1, RDS2, HOS3, DPC25, SSE1, ATP4, ELC1, YPR012W, MSF1, YPR148C, Q0017, YAL037W, CDC15,
YAR047C, YAR064W, CMC2, YBL044W, MCM2, PDR3, ECM8, YKR104W, YDR210W-A, YML045W, YNL054W-A, YFL002W-B

Microarray analysis - wt vs TF mutant (indirect evidence; Salin 2008, PMID 18627600). Strain BY4742. Condition: YPD+1mM selenite 40 min. Genes positively regulated (192):
MUD1, YBR206W, APE3, VAC17, AGP1, TUP1, YCR087W, FIG2, OST4, RPL41B, YDL114W-A, SUB2, ERP3, CPR1, CWC15, UPS3, YDR215C, YDR239C, CHL4, EXG2, MTH1, PIB1, SPC110, RPP2B, YDR415C,
YHP1, HEH2, YDR491C, YND1, HEM14, SWI4, TMN3, SPI1, RPH1, THI5, IOC3, RTF1, SUA5, SEC27, GUP1, DBP3, VMA7, TPO2, YGR153W, ADE3, YGR259C, RPL8A, RPS20, YHR022C, RRF1,
OSH3, NSG1, TPM2, TMA108, FKH1, GVP36, ELO1, CPS1, TRK1, MTC1, RPE1, MPS3, CYR1, TMA22, NPA3, ILM1, SGM1, SAC1, EMC3, YKL202W, RCN1, SHE2, FBA1, TOA2, LPX2,
ELM1, PRP40, RSC4, IRS4, GCN3, DID2, YKR045C, RHO4, DAD2, YLR041W, XYL2, YLR171W, RPL37A, PNP1, NDL1, DBP9, YLR296W, UBC12, CDA1, NIT3, RPS22B, MDM30, CSR1, COX8, SEI1,
RPL6B, FMP27, PHO84, PML39, ATP18, CFF1, COG8, IMD4, USA1, UNG1, OST6, PLB1, YMR013W-A, SPO20, BUB2, GAT2, RGM1, DFG5, ZRC1, ATM1, DIA1, COS1, DDI2, STB1, MID1,
CNM67, ADE12, SRV2, MKT1, TOM7, CRZ1, PET8, BUD17, ZNG1, MRX15, YNR042W, FRE7, BSC6, RPL25, SHR5, YPQ1, NBA1, RPS15, GAS5, PFA4, SHE4, VPS21, RPO31, SMP3, GET4,
SYC1, RPB10, RFC1, MCP1, MET7, NAT5, VPH1, HSH49, PMT3, MYO2, MIP1, ALA1, PDE2, PRT1, FRE3, ERR2, PBI1, YPL251W, DDC1, RDS2, HOS3, DPC25, SSE1, ATP4, VPS28,
ELC1, YPL035C, IRC16, RPC40, YPR148C, Q0017, YAL037W, EFB1, CDC15, YAR047C, RPL32, PIN4, YBL044W, SHE1, PDR3, UBP14, TAR1

Microarray analysis - wt vs TF mutant (indirect evidence; Salin 2008, PMID 18627600). Strain BY4742. Condition: YPD+1mM selenite 60 min. Genes positively regulated (170):
MUD1, EHT1, YBR206W, SLX1, APE3, VAC17, AGP1, RIM1, TUP1, FIG2, OST4, GCS1, TIM22, RPL41B, SUB2, ERP3, ARO1, CPR1, UPS3, YDR239C, YDR249C, EXG2, MTH1, SPC110, RPP2B,
STE14, YDR415C, YHP1, HEM14, SWI4, TMN3, FTR1, SPI1, RPH1, RTF1, VAM7, SPT16, SUA5, SEC27, ARC1, GUP1, DBP3, EFM5, VMA7, TPO2, YGR153W, ADE3, RPL8A, APM2, RPS20,
